Iron homeostasis pathways are reprogrammed in response to O2 availability: a model
Impact of Anaerobiosis on Expression of the Iron-Responsive Fur and RyhB Regulons. Nicole A. Beauchene, et al. mBio. 2015 Nov-Dec;6(6):e01947-15. PMC4676285, F7

Iron homeostasis pathways are reprogrammed in response to O2 availability: a model. Under both aerobic and anaerobic conditions, we propose that iron is distributed to iron storage complexes, Fur, iron-binding proteins, or Fe-S biogenesis and heme synthesis pathways. However, under anaerobic growth conditions, iron uptake is shifted to ferrous transport systems, expression of iron storage proteins is increased, and Fe-S biogenesis occurs primarily by the housekeeping Isc pathway. When expressed under anaerobic iron-limiting conditions, we propose that RyhB targets anaerobically induced Fe-S-binding and iron-binding proteins of anaerobic respiratory pathways in addition to other constitutively expressed RyhB targets. Whereas under aerobic growth conditions, iron uptake is shifted to ferric transport systems, iron storage gene expression is decreased, and Fe-S biogenesis is still mainly by the housekeeping Isc pathway, but expression of the stress-induced Suf pathway is increased. When expressed under aerobic iron-limiting conditions, RyhB switches from targeting Fe-S-binding and iron-binding proteins of anaerobic respiratory pathways to those of aerobic respiratory pathways and the TCA cycle. The abundance of Mn, Mn proteins, and Mn efflux systems also increases under aerobic growth conditions.
